CACNA1C: pathway-derived functional interactions
Reactome functional interaction network. Organism: Homo sapiens.

CACNA1C is acted on by [catalysis] APP.
CACNA1C is functionally linked, without direction, to [same complex, shared input] NCAM1.
CACNA1C is functionally linked, without direction, to [same complex] CACNA2D2, CACNB1, CACNB2, CACNG4, CACNG6, CACNG7, CACNG8.